F13B (Homo sapiens): relations recorded in Comparative Toxicogenomics Database
This database curates links between chemicals and genes. Its gene-to-gene pairs are inferred by rule, often only because both genes are linked to the same chemical, so the cited papers may not show a direct effect.

F13B has its state changed by CA1 [PMID 23720494, 23896426]; CXCL8 [PMID 25435355, 28238931]; EGF [PMID 1502195, 23896426]; HSPA1A [PMID 25435355, 31730894]; HSPA1B [PMID 16513158, 23896426]; IFNA1 [PMID 16005709, 23896426]; IFNA13 [PMID 16005709, 23896426]; IFNG [PMID 19306086, 23896426]; IL1A [PMID 1502195, 9278552, 23896426]; IL1B [PMID 1502195, 23896426]; IL6 [PMID 16513158, 20471814, 21333594, 23896426]; LEP [PMID 10965932, 23896426]; MCOLN1 [PMID 20864526, 23896426]; MIR182 [PMID 22045813, 23896426]; MIR183 [PMID 22045813, 23896426]; MIR96 [PMID 22045813, 23896426]; NBDY [PMID 23720494, 23896426]; NGB [PMID 19154338, 23896426]; PPCDC [PMID 23720494, 23896426]; PSEN1 [PMID 21239495, 23896426]; SLC11A2 [PMID 19306086, 23896426]; SLC30A1 [PMID 18615482, 23896426]; SLC30A2 [PMID 17065149, 17126599, 17349999, 19494234, 19496757, 23896426]; SLC30A3 [PMID 17349999, 23896426]; SLC30A5 [PMID 17234632, 23896426].
F13B has its state changed by SLC30A8 [PMID 16984975, 23896426]; SLC39A1 [PMID 11301334, 12888280, 14525987, 15322118, 17126599, 23896426 and 1 more]; SLC39A4 [PMID 12801924, 14709598, 15322118, 17126599, 17202136, 23896426]; SLC39A6 [PMID 12839489, 17126599, 18272141, 23896426]; SLC39A8 [PMID 18390834, 23896426]; TNF [PMID 7532385, 16513158, 19306086, 23896426]; TRPM7 [PMID 23896426, 30770447]; TRPV5 [PMID 23896426, 23968883]; TRPV6 [PMID 21146870, 23896426].
F13B is affected by 17beta-estradiol [PMID 20106945]; 2,2',4,4'-Tetrabromodiphenyl ether [PMID 31675489]; 2,4,6-tribromophenol [PMID 31675489]; 2,4-dibromophenyl 2,4,6-tribromophenyl ether [PMID 31675489]; 2-palmitoylglycerol [PMID 37199045]; 3,3',5,5'-tetrabromobisphenol A [PMID 31675489]; N-Nitrosopyrrolidine [PMID 32234424]; Zinc deficiency; aflatoxin B1 [PMID 20106945, 22100608, 27153756]; aldehyde [PMID 25014914]; benzo[a]pyrene [PMID 19770486, 25435355, 32234424]; bisphenol A [PMID 31601247]; butanal [PMID 26079696]; calcitriol [PMID 16002434]; copper(II) sulfate [PMID 19549813]; cyclosporin A [PMID 19770486, 20106945, 23830897, 25562108, 27989131]; decabromodiphenyl ether [PMID 31675489]; ethanol [PMID 31059573]; hydroquinone O-beta-D-glucopyranoside [PMID 17103032]; paracetamol [PMID 29067470, 29246445]; pentanal [PMID 26079696]; perfluorononanoic acid [PMID 32588087]; perfluorooctane-1-sulfonic acid [PMID 20936131, 27153767, 32588087]; perfluorooctanoic acid [PMID 32588087]; propanal [PMID 26079696].
F13B is affected by rifampicin [PMID 24552687]; sodium arsenite [PMID 29301061, 37682722]; urethane [PMID 28818685]; valproic acid [PMID 29154799].